CRnot mitoch clusters Euk 1 (SEED subsystem)

Functional roles, each with the reactions it catalyses.

Malate dehydrogenase (EC 1.1.1.37)
  NAD + L-Malate <=> NADH + Oxaloacetate + H+ (rxn00248)
NAD-dependent glyceraldehyde-3-phosphate dehydrogenase (EC 1.2.1.12)
  NAD + Phosphate + Glyceraldehyde3-phosphate <=> NADH + H+ + 1,3-Bisphospho-D-glycerate (rxn00781)
  H2O + NAD + D-Erythrose4-phosphate => NADH + 2 H+ + 4-Phosphoerythronate (rxn01331)
Fumarate hydratase class II (EC 4.2.1.2)
  L-Malate <=> H2O + Fumarate (rxn00799)
Succinate dehydrogenase iron-sulfur protein (EC 1.3.99.1)
  Fumarate + FADH2 => FAD + Succinate (rxn00288)
  Fumarate + Menaquinol 8 => Succinate + Menaquinone 8 (rxn08527)
  Fumarate + 2-Demethylmenaquinol 8 <=> Succinate + 2-Demethylmenaquinone 8 (rxn08528)
  Succinate + Ubiquinone-8 => Fumarate + Ubiquinol-8 (rxn09272)
  FADH2 + Ubiquinone-8 => FAD + Ubiquinol-8 (rxn10126)
Aconitate hydratase (EC 4.2.1.3)
  Citrate <=> Isocitrate (rxn00973)
  Citrate <=> H2O + cis-Aconitate (rxn00974)
  Isocitrate <=> H2O + cis-Aconitate (rxn01388)
Isocitrate dehydrogenase 3 subunit alpha, mitochondrial precursor (EC 1.1.1.41)
  NAD + Isocitrate <=> NADH + CO2 + 2-Oxoglutarate (rxn00505)
Isocitrate dehydrogenase 3 subunit beta, mitochondrial precursor (EC 1.1.1.41)
  NAD + Isocitrate <=> NADH + CO2 + 2-Oxoglutarate (rxn00505)
2-oxoglutarate dehydrogenase E1 component (EC 1.2.4.2)
  2-Oxoglutarate + TPP + H+ <=> CO2 + 3-Carboxy-1-hydroxypropyl-ThPP (rxn00441)
  Lipoamide + 3-Carboxy-1-hydroxypropyl-ThPP <=> TPP + S-Succinyldihydrolipoamide (rxn02376)
  NAD + CoA + 2-Oxoglutarate <=> NADH + CO2 + Succinyl-CoA (rxn08094)
Dihydrolipoamide succinyltransferase component (E2) of 2-oxoglutarate dehydrogenase complex (EC 2.3.1.61)
  Succinyl-CoA + Dihydrolipoamide <=> CoA + S-Succinyldihydrolipoamide (rxn01872)
  NAD + CoA + 2-Oxoglutarate <=> NADH + CO2 + Succinyl-CoA (rxn08094)
Dihydrolipoamide dehydrogenase of 2-oxoglutarate dehydrogenase (EC 1.8.1.4)
  NAD + Dihydrolipoamide <=> NADH + H+ + Lipoamide (rxn01241)
  NAD + CoA + 2-Oxoglutarate <=> NADH + CO2 + Succinyl-CoA (rxn08094)
Kynurenine 3-monooxygenase (EC 1.14.13.9)
  NADPH + O2 + H+ + L-Kynurenine => H2O + NADP + 3-Hydroxy-L-kynurenine (rxn01438)

Class: Experimental Subsystems